(Gal)3 (GlcNAc)5 (Man)3 (Neu5Ac)3
KEGG glycan G05329

Properties
  Mass: 2880.6
  Composition: (Gal)3 (GlcNAc)5 (Man)3 (Neu5Ac)3

Cross-references
  CCSD
  GlyTouCan: G59761EF
  JCGGDB: JCGG-STR011585
